Drug: Methadone hydrochloride (JAN/USP)
KEGG drug D02102
Also called: Dolophine hydrochloride (TN)

Properties:
Formula: C21H27NO. HCl
Exact mass: 345.1859
Mol weight: 345.90

Efficacy:
Analgesic (narcotic), Opioid receptor agonist, NMDA receptor antagonist

Targets:
OPRM1
GRIN (NMDAR)

Pathways of the targets:
Neuroactive ligand-receptor interaction (hsa04080)
Glutamatergic synapse (hsa04724)
Dopaminergic synapse (hsa04728)

Metabolism:
Enzyme: CYP3A4, CYP2B6; CYP2C8, CYP2C9, CYP2C19, CYP2D6
Transporter: ABCB1

Interactions:
CYP induction: CYP3A4, CYP2B6

Class:
Neuropsychiatric agent
DG01498  NMDA receptor antagonist
DG01564  Opioid receptor agonist
DG01563  mu-Opioid receptor agonist
Analgesic
DG01984  Opioid analgesics
Metabolizing enzyme substrate
DG02919  CYP2B6 substrate
DG02918  CYP2C8 substrate
DG01642  CYP2C9 substrate
DG01639  CYP2C19 substrate
DG01644  CYP2D6 substrate
DG01633  CYP3A/CYP3A4 substrate
DG02913  CYP3A4 substrate
Metabolizing enzyme inducer
DG02891  CYP2B6 inducer
DG02853  CYP3A/CYP3A4 inducer
DG01635  CYP3A4 inducer
Transporter substrate
DG01665  ABCB1 substrate

Products:
METHADONE HYDROCHLORIDE (ATLANTIC BIOLOGICALS CORP.), METHADONE HYDROCHLORIDE (American Health Packaging), METHADONE HYDROCHLORIDE (American Health Packaging), METHADONE HYDROCHLORIDE (Ascend Laboratories), METHADONE HYDROCHLORIDE (Aurolife Pharma), METHADONE HYDROCHLORIDE (Breckenridge Pharmaceutical), METHADONE HYDROCHLORIDE (Bryant Ranch Prepack), METHADONE HYDROCHLORIDE (Camber Pharmaceuticals), METHADONE HYDROCHLORIDE (Elite Laboratories), METHADONE HYDROCHLORIDE (Epic Pharma), METHADONE HYDROCHLORIDE (Hikma Pharmaceuticals USA), METHADONE HYDROCHLORIDE (Hikma Pharmaceuticals USA), METHADONE HYDROCHLORIDE (Hikma Pharmaceuticals USA), METHADONE HYDROCHLORIDE (Hikma Pharmaceuticals USA), METHADONE HYDROCHLORIDE (Hikma Pharmaceuticals USA), METHADONE HYDROCHLORIDE (Long Grove Pharmaceuticals), METHADONE HYDROCHLORIDE (Major Pharmaceuticals), METHADONE HYDROCHLORIDE (Precision Dose), METHADONE HYDROCHLORIDE (Precision Dose), METHADONE HYDROCHLORIDE (SpecGx LLC), METHADONE HYDROCHLORIDE (SpecGx LLC), METHADONE HYDROCHLORIDE (SpecGx LLC), METHADONE HYDROCHLORIDE (SpecGx LLC), METHADONE HYDROCHLORIDE (VistaPharm), METHADONE HYDROCHLORIDE (VistaPharm), METHADONE HYDROCHLORIDE (VistaPharm), METHADONE HYDROCHLORIDE (VistaPharm), METHADONE HYDROCHLORIDE (VistaPharm), METHADONE HYDROCHLORIDE (XLCare Pharmaceuticals), METHADONE HYDROCLORIDE (Atlantic Biologicals Corp.), METHADONE HYDROCLORIDE (Bryant Ranch Prepack), METHADONE HYDROCLORIDE (Bryant Ranch Prepack), METHADONE HYDROCLORIDE (Lannett Company)

Classification:
Anatomical Therapeutic Chemical (ATC) classification > N NERVOUS SYSTEM > N07 OTHER NERVOUS SYSTEM DRUGS > N07B DRUGS USED IN ADDICTIVE DISORDERS > N07BC Drugs used in opioid dependence > N07BC02 Methadone
USP drug classification > Analgesics > Opioid Analgesics, Long-acting > Methadone
Therapeutic category of drugs in Japan > 8  Narcotics > 82  Non-alkaloidal narcotics > 821  Synthetic narcotics > 8219  Others
Drug groups > Neuropsychiatric agent > DG01498  NMDA receptor antagonist > DG00999  Methadone
Drug groups > Neuropsychiatric agent > DG01564  Opioid receptor agonist > DG01563  mu-Opioid receptor agonist > DG00999  Methadone
Drug groups > Analgesic > DG01984  Opioid analgesics > DG00999  Methadone
Drug groups > Metabolizing enzyme substrate > DG02919  CYP2B6 substrate > DG00999  Methadone
Drug groups > Metabolizing enzyme substrate > DG02918  CYP2C8 substrate > DG00999  Methadone
Drug groups > Metabolizing enzyme substrate > DG01642  CYP2C9 substrate > DG00999  Methadone
Drug groups > Metabolizing enzyme substrate > DG01639  CYP2C19 substrate > DG00999  Methadone
Drug groups > Metabolizing enzyme substrate > DG01644  CYP2D6 substrate > DG00999  Methadone
Drug groups > Metabolizing enzyme substrate > DG01633  CYP3A/CYP3A4 substrate > DG02913  CYP3A4 substrate > DG00999  Methadone
Drug groups > Metabolizing enzyme inducer > DG02891  CYP2B6 inducer > DG00999  Methadone
Drug groups > Metabolizing enzyme inducer > DG02853  CYP3A/CYP3A4 inducer > DG01635  CYP3A4 inducer > DG00999  Methadone
Drug groups > Transporter substrate > DG01665  ABCB1 substrate > DG00999  Methadone
Target-based classification of drugs > G Protein-coupled receptors > Rhodopsin family > Opioid > OPRM1
Target-based classification of drugs > Ion channels > Ligand-gated ion channels > Glutamate (ionotropic), NMDA > GRIN (NMDAR)
New drug approvals in Japan [br08318.html] > Drugs with new active ingredients
Drug metabolizing enzymes and transporters [br08309.html] > Drug metabolizing enzymes
Drug metabolizing enzymes and transporters [br08309.html] > Drug transporters

Comment:
Synthetic opioid
Phenylpiperidine derivative
Therapeutic category: 8219
ATC code: N07BC02
Chemical structure group: DG00999
Product (DG00999): D02102<JP/US>

Cross-references:
CAS: 1095-90-5
PubChem: 7849163
ChEBI: 50140
LigandBox: D02102
J-GLOBAL: J281.180D
